FGFR2 mutant receptor activation

Organism: Homo sapiens
Source: Reactome R-HSA-1839126

Part of: Signaling by FGFR2 in disease
Child pathways:
- Activated point mutants of FGFR2
- Signaling by FGFR2 amplification mutants
- Signaling by FGFR2 IIIa TM
- Signaling by FGFR2 fusions

Autosomal dominant mutations in FGFR2 are associated with the development of a range of skeletal disorders including Beare-Stevensen cutis gyrata syndrome, Pfeiffer syndrome, Jackson-Weiss syndrome, Crouzon syndrome and Apert Syndrome (reveiwed in Burke, 1998; Webster and Donoghue 1997; Cunningham, 2007). Activating point mutations have also been identified in FGFR2 in ~15% of endometrial cancers, as well as to a lesser extent in ovarian and gastric cancers (Dutt, 2008; Pollock, 2007; Byron, 2010; Jang, 2001). Activating mutations in FGFR2 are thought to contribute to receptor activation through diverse mechanisms, including constitutive ligand-independent dimerization (Robertson, 1998), expanded range and affinity for ligand (Ibrahimi, 2004b; Yu, 2000) and enhanced kinase activity (Byron, 2008; Chen, 2007). FGFR2 amplifications have been identified in 10% of gastric cancers, where they are associated with poor prognosis diffuse cancers (Hattori, 1996; Ueda, 1999; Shin, 2000; Kunii, 2008) , and in ~1% of breast cancers (Turner, 2010; Tannheimer, 2000). FGFR2 amplification often occur in conjunction with deletions of C-terminal exons, resulting in expression of a internalization- and degradation-resistant form of the receptor (Takeda, 2007; Cha, 2008, 2009). Signaling through overexpressed FGFR2 shows evidence of being ligand-independent and sensitive to FGFR inhibitors (Lorenzi, 1997; Takeda, 2007; Cha, 2009). More recently, FGFR2 fusion proteins have been identified in a number of cancers; these are thought to form constitutive ligand-independent dimers based on the dimerization domains of the 3' fusion partners and contribute to cellular proliferation and tumorigenesis in a kinase-inhibitor sensitive manner (Wu, 2013; Arai, 2013; Seo, 2012; reviewed in Parker, 2014).
PMID: 17803937, 15282208, 20106510, 17505008, 18552176, 17525745, 11325814, 17552943, 9539778, 10626794, 20101236, 9266968, 9538690, 9816310, 18381441, 18337450, 18757403, 11056689, 19103595, 9154000, 11003564

Genes (sub-pathways included) (35): 11581, CHEBI:156377, FGF1, FGF10, FGF16, FGF17, FGF18, FGF2, FGF20, FGF22, FGF23, FGF3, FGF4, FGF5, FGF6, FGF7, FGF8, FGF9, FGFR2, GTF2F1, GTF2F2, NCBP1, NCBP2, POLR2A, POLR2B, POLR2C, POLR2D, POLR2E, POLR2F, POLR2G, POLR2H, POLR2I, POLR2J, POLR2K, POLR2L